Candidate Homo sapiens genes, from OCR of the figure and alias matching: PRKACB, CREB5, CREB3L2, PTH1R, PRKACG, ATF2, CREB3L4, CREB3L3, CREB3L1, PTHLH, CREM, PRKACA, CREB3, PRKAR2A, CREB1, PRKAR1B, ATF1, PRKAR1A, PRKAR2B

Caption: Alterations in the PTHrP→PTHR1→PKA pathway in osteosarcoma. (A) In normal osteoblasts, autocrine or paracrine parathyroid hormone-related protein (PTHrP) binds and activates its receptor, PTHR1. Activation of PTHR1 causes the generation of cyclic AMP (cAMP) from ATP through adenylyl cyclase. cAMP induces the dissociation of cAMP-dependent protein kinase (PKA) from its regulatory subunits, including the α regulatory subunit of PKA type I (PRKAR1A). Once activated, PKA is able to move to the nucleus, where it phosphorylates and activates CREB. This leads to the activation of target genes downstream of PTHR1 signaling. (B) In osteosarcoma cells, various aberrations in the PTHrP→PTHR1→PKA pathway that result in increased activation of the PKA pathway have been described. 1. Elevated production of PTHrP that can bind PTHR1 and stimulate cAMP formation. 2. Increased surface copy number of PTHR1. 3. Mutations in PRKAR1A that lead to increased PKA activity. 4. Amplification of Prkaca, which encodes the catalytic component of PKA.
Paper: PTHrP, its receptor, and protein kinase A activation in osteosarcoma. Carl R Walkley, et al. Mol Cell Oncol. 2014 Oct-Dec;1(4):e965624. PMC4905201, Figure 1
Pathway figure: Alterations in the PTHrP→PTHR1→PKA pathway in osteosarcoma
